Candidate Homo sapiens genes, from OCR of the figure and alias matching: IKBKB, NFKBIE, CHUK, TNF, TNFAIP3, NFKBIA, NUCB1, RELA, NFKB1, IKBKG, IRF6

Caption: Information processing by the NF-κB pathway. The NF-κB pathway is able to encode information about time-varying stimuli. In this illustration, which depicts LPS-induced NF-κB activity in macrophages, we list the factors that influence the dynamics of the response in individual cells. These include the core negative feedbacks (red dashed lines) and positive feedbacks (green dashed lines). The variability in single cell NF-κB dynamics are contributed to by a variety of factors, including paracrine signaling, and result in different patterns of gene expression between cells. The intrinsic biochemical noise of gene expression will also create variability within the responses of individual cells.
Paper: Signal Distortion: How Intracellular Pathogens Alter Host Cell Fate by Modulating NF-κB Dynamics. Rachel H. Nelson, et al. Front Immunol. 2018;9:2962. PMC6302744, F1
Pathway figure: Information processing by the NFKB pathway
